Pathway figure: Genetic pathways, prevention, and treatment of sporadic colorectal cancer
Paper: Genetic pathways, prevention, and treatment of sporadic colorectal cancer. Rasika Mundade, et al. Oncoscience. 2014;1(6):400-406. PMC4284625, F1
Text mining of the figure suggests these Homo sapiens genes: TP53, APC, BAX, BRAF

Caption: Three distinct parallel pathways are implicated in CRC pathogenesis: Chromosomal Instability (CIN), Microsomal Instability (MSI), and Serrated Pathway. The sequential genetic and epigenetic changes occurring in each pathway are simplified. (A) The CIN pathway is driven by inactivating mutations in tumor suppressor genes, such as the adenomatous polyposis coli (APC) gene and activating mutations in proto-oncogenes, such as KRAS etc. which lead to increased clonal expansion of the cells. Subsequent loss of heterozygosity (LOH) for the long arm of chromosome 18 (18q) and loss of tumor suppressor TP53 confer these expanding cells with additional growth advantages which ultimately leads to invasive cancers. (B) The MSI pathway is driven by the loss of APC gene, and is characterized by inactivation of the mismatch repair (MMR) genes, such as MutL homolog 1 (MLH1) etc. The inactivation of MMR genes mostly is caused by epigenetic silencing via promoter hypermethylation. The failure of MMR genes subsequently leads to mutations in specific target genes involved in proliferation and cellular differentiation such as transforming growth factor β receptor II (TGFβRII); proteins involved in apoptosis regulation such as BAX and others, ultimately leading to microsatellite unstable invasive tumors. (C) The Serrated Pathway is driven by hypermethylation of genes and is characterized by presence of proto-oncogene BRAF mutation which causes increased MAPKs/ERKs signaling, leading to increased cell proliferation. Subsequent methylation of other genes and loss of tumor suppressor genes such as TP53, p16 etc. will lead to CRC.
